Regulator: KLF3 (KLF transcription factor 3)
Species: Homo sapiens
Database: CollecTRI2
Regulator class: DNA-binding transcription factor
Content: signed links from curated resources and from text mining of abstracts (ExTRI2); counts in brackets are statements of an increase or a decrease

Activated targets (6):
- CCNL2 (cyclin L2): ExTRI2 (3 up, 0 down); PMID 34937039
- CKM (creatine kinase, M-type): ExTRI2, NTNU Curated; PMID 20404088
- WNT1 (Wnt family member 1): ExTRI2 (2 up, 0 down); PMID 36827869
- CTNNB1 (catenin beta 1): ExTRI2 (2 up, 0 down); PMID 36827869
- ALAS2 (5'-aminolevulinate synthase 2): ExTRI2; PMID 9334239
- GSK3B (glycogen synthase kinase 3 beta): ExTRI2 (2 up, 0 down); PMID 36827869

Repressed targets (18):
- BIK (BCL2 interacting killer): ExTRI2; PMID 19798104
- C1QTNF12 (C1q and TNF related 12): NTNU Curated; PMID 23633521
- CD52 (CD52 molecule): ExTRI2 (0 up, 3 down); PMID 25015818
- CEBPA (CCAAT enhancer binding protein alpha): ExTRI2, SIGNOR, NTNU Curated (0 up, 8 down); PMID 18391014, 30619490, 34101546
- HBA1 (hemoglobin subunit alpha 1): NTNU Curated (1 up, 1 down); PMID 24885809
- HBA2 (hemoglobin subunit alpha 2): ExTRI2 (1 up, 4 down); PMID 24885809
- HBG1 (hemoglobin subunit gamma 1): ExTRI2, TRRUST; PMID 12621553, 37895276
- ITGB7 (integrin subunit beta 7): ExTRI2, NTNU Curated (0 up, 2 down); PMID 25015818
- KLF8 (KLF transcription factor 8): ExTRI2, SIGNOR, NTNU Curated (2 up, 6 down); PMID 18687676, 23716600
- LGALS3 (galectin 3): ExTRI2 (0 up, 4 down); PMID 27226561
- MIR182 (microRNA 182): ExTRI2 (0 up, 4 down); PMID 26314219
- MYOD1 (myogenic differentiation 1): ExTRI2; PMID 26314219
- NEDD4L (NEDD4 like E3 ubiquitin protein ligase): ExTRI2; PMID 32679544
- PECAM1 (platelet and endothelial cell adhesion molecule 1): ExTRI2; PMID 31196982
- PPARG (peroxisome proliferator activated receptor gamma): ExTRI2 (1 up, 1 down); PMID 26424016, 34101546
- RELA (RELA proto-oncogene, NF-kB subunit): ExTRI2; PMID 32213596
- STAT3 (signal transducer and activator of transcription 3): ExTRI2 (0 up, 4 down); PMID 31607035, 31486564
- WEE1 (WEE1 G2 checkpoint kinase): ExTRI2, NTNU Curated (0 up, 8 down); PMID 22115574

Targets with no sign in the literature, given a positive sign by the database's default rules (7):
- HBE1 (hemoglobin subunit epsilon 1): TRRUST; PMID 12621553
- LTB (lymphotoxin beta): ExTRI2; PMID 15910501
- METRNL (meteorin like, glial cell differentiation regulator): ExTRI2; PMID 34407548
- MYH2 (myosin heavy chain 2): ExTRI2; PMID 20404088
- PTPN6 (protein tyrosine phosphatase non-receptor type 6): ExTRI2; PMID 12621553
- SIX4 (SIX homeobox 4): ExTRI2; PMID 20404088
- VEGFA (vascular endothelial growth factor A): ExTRI2; PMID 26673701
